Increased, prolactin exposure leads to Hyperplasia, Mammary gland
Key event relationship 1114, AOP-Wiki
Upstream event: Increased, prolactin exposure
Downstream event: Hyperplasia, Mammary gland

Part of:
- GnRH pulse disruption leading to mammary adenomas and carcinomas in the SD rat. (AOP 168)